ROS/Akt/p38 MAPK signaling pathway in COM crystals-induced tight junction disruption
Calcium oxalate crystals induces tight junction disruption in distal renal tubular epithelial cells by activating ROS/Akt/p38 MAPK signaling pathway. Lei Yu, et al. Ren Fail. 2017;39(1):440-451. PMC6014313, Figure 7

Schematic diagram of ROS/Akt/p38 MAPK signaling pathway in COM crystals-induced tight junction disruption. COM crystals stimulate the generation of ROS, which activate the phosphorylation of Akt. Akt in turn activates ASK1 by phosphorylating ASK1 on Thr838 that further triggers p38 MAPK activation, leading to the disruption of tight junction in MDCK cells.

Automatic matches of the figure's words to Homo sapiens gene names (unchecked): MAPK14, MAPK12, MAPK11, MAPK13, MAPK1, MAPK9, MAPK10, MAPK8, MAPK3
